dodecylamine
Gallus gallus, Comparative Toxicogenomics Database, MeSH C003935

Interactions in context:
- dodecylamine binds to and results in increased activity of AR protein (PMID 33049310)
- dodecylamine binds to and results in increased activity of ESR1 protein (PMID 33049310)
